One subsystem of OptFlux repository model iAK692, a genome-scale metabolic model of an organism that the file does not name: 1 reaction and 8 genes.

1. SP0685, EC 3.6.3.14
   ADP [cytosol] + 3 H+ [extra_organism] + phosphate [cytosol] <-> ATP [cytosol] + H2O [cytosol] + 2 H+ [cytosol]
   Genes: SPLC1_S205550 and SPLC1_S205560 and SPLC1_S205570 and SPLC1_S205580 and SPLC1_S205590 and SPLC1_S205600 and SPLC1_S010850 and SPLC1_S083010 Closed in the default model.

Genes: SPLC1_S205550, SPLC1_S205560, SPLC1_S205570, SPLC1_S205580, SPLC1_S205590, SPLC1_S205600, SPLC1_S010850, SPLC1_S083010

Subsystem: ATP synthesis from choloplast --Chla